Curated chemical-gene interactions, Comparative Toxicogenomics Database
Organism: Rattus norvegicus

The compound results in increased expression of mRNA:
- Nqo1, UGT1A6, Ugt1a7c (PMID 22846377)

Interactions in context:
- Melatonin inhibits the reaction [the compound results in increased expression of UGT1A6 mRNA] (PMID 22846377)

Compound: ferric 8-hydroxyquinoline (MeSH C097920)
